Reaction: Phosphatidyl 1D myo inositol L major (MNXM1094067) + 100 ATP (MNXM3) = 1 Phosphatidyl 1D myo inositol 3 phosphate (MNXM1094068) + 100 ADP (MNXM40333)
Not balanced or not checked.
Compounds:
- Phosphatidyl 1D myo inositol L major (MNXM1094067; biggM:ptd1ino_LM)
- ATP (MNXM3; chebi:30616), C10H12N5O13P3, charge -4, SMILES NC1=NC=NC2=C1N=CN2[C@@H]1O[C@H](COP(=O)([O-])OP(=O)([O-])OP(=O)([O-])[O-])[C@@H](O)[C@H]1O
- 1 Phosphatidyl 1D myo inositol 3 phosphate (MNXM1094068; biggM:ptd3ino_LM)
- ADP (MNXM40333; chebi:456216), C10H12N5O10P2, charge -3, SMILES NC1=NC=NC2=C1N=CN2[C@@H]1O[C@H](COP(=O)([O-])OP(=O)([O-])[O-])[C@@H](O)[C@H]1O

The same reaction in each source database:
- BiGG: ADP C10H12N5O10P2 + H+ + 0.01 1 Phosphatidyl 1D myo inositol 3 phosphate C4440H7824O1600P200 = ATP C10H12N5O13P3 + 0.01 Phosphatidyl 1D myo inositol  L major  C4440H7924O1300P100

Names: 1-phosphatidylinositol 3-kinase

Source identifiers: BiGG PIN3K_LM
MetaNetX MNXR160751
